L-alanine degradation via transaminase pathway in Xenopus tropicalis (Western clawed frog) (Silurana tropicalis)

Class: Amino-acid degradation

Sub-pathway: pyruvate from L-alanine
Step 1 of 1: Alanine aminotransferase 2, gene gpt2, UniProt Q28DB5, EC 2.6.1.2
  L-alanine + 2-oxoglutarate = pyruvate + L-glutamate [RHEA:19453]
  Cofactors: pyridoxal 5'-phosphate
  Function: Catalyzes the reversible transamination between alanine and 2-oxoglutarate to form pyruvate and glutamate.
  Evidence for the pathway: by similarity
